Vmn1r26 (MGI:MGI:2159453)
Organism: Mus musculus
Type: Gene Ontology causal activity model

Annotated activities:
- Vmn1r26 acts causally upstream of or within response to pheromone [sequence similarity: PMID 11802169]
- Vmn1r26 has pheromone binding [sequence similarity: PMID 11802169]
- Vmn1r26 has pheromone receptor activity [sequence similarity: PMID 11802169]
Other statements:
- Vmn1r26 (located in plasma membrane) [sequence similarity: PMID 11802169]